MNXR118972: aclacinomycin-T 2-deoxy-L-fucose transferase

Reaction: aclacinomycin N + dTDP + 3 H(+) = aclacinomycin S + dTDP-beta-L-rhodinose
Mass and charge balanced.
Compounds:
- aclacinomycin N (MNXM10559; chebi:77991), C42H55NO15, charge 0, SMILES CC[C@@]1(O)C[C@H](O[C@H]2C[C@H]([NH+](C)C)[C@H](O[C@H]3C[C@H](O)[C@H](O[C@H]4CC[C@H](O)[C@H](C)O4)[C@H](C)O3)[C@H](C)O2)C2=C(C=C3C(=O)C4=C(C(=O)C3=C2[O-])C(O)=CC=C4)[C@H]1C(=O)OC
- dTDP (MNXM152; chebi:58369), C10H13N2O11P2, charge -3, SMILES CC1=CN([C@H]2C[C@H](O)[C@@H](COP(=O)([O-])OP(=O)([O-])[O-])O2)C(=O)NC1=O
- H(+) (MNXM1; mnx:PROTON), H, charge 1, SMILES [H+]
- aclacinomycin S (MNXM10560; chebi:78303), C36H45NO13, charge 0, SMILES CC[C@@]1(O)C[C@H](O[C@H]2C[C@H]([NH+](C)C)[C@H](O[C@H]3C[C@H](O)[C@H](O)[C@H](C)O3)[C@H](C)O2)C2=C(C=C3C(=O)C4=C(C(=O)C3=C2[O-])C(O)=CC=C4)[C@H]1C(=O)OC
- dTDP-beta-L-rhodinose (MNXM3590; chebi:32341), C16H26N2O13P2, charge 0, SMILES CC1=CN([C@H]2C[C@H](O)[C@@H](COP(=O)(O)OP(=O)(O)O[C@@H]3CC[C@H](O)[C@H](C)O3)O2)C(=O)NC1=O
EC numbers: 2.4.1.327 (aclacinomycin-T 2-deoxy-L-fucose transferase)

The same reaction in each source database:
- MetaCyc RXN-14851: aclacinomycin S + dTDP-L-rhodinose => aclacinomycin N + dTDP + H+
- ModelSEED rxn46578: dTDP-beta-L-rhodinose + Aclacinomycin S = dTDP + Aclacinomycin N
